# p-Hydroxypropiophenone (JAN)
KEGG drug D01870
Also called: Paroxypropione (INN)

Properties:
* Formula: C9H10O2
* Exact mass: 150.0681
* Mol weight: 150.17

Efficacy:
* Antioxidant

Comment:
* Same as: C13342

Cross-references:
* CAS: 70-70-2
* PubChem: 7848932
* ChEBI: 32352
* LigandBox: D01870
* NIKKAJI: J4.879H
